Regulated operon: yphP
Organism: Bacillus subtilis 168
Source: DBTBS 4.1

Genes
Genes Synonyms Direction Genome position Function COG ID
yphP
- 2300221..2300655

x0480-BAC  

Operon evidence: Genome analysis
Reference: Genbank L77246

Promoters

No Data

Terminator

Terminator sequence Absolute position Position from stop codon Free energy [kcal/mol] Downstream of
CTAAATGCCCGTTCTCCGGGCATTTTCTTTTTGGGAG
     >>>>>>     <<<<<<
2300203..2300219
2..18
-11.8
yphP
